Organism: Mus musculus
Source: Phospho.ELM

Substrates and sites (3):
- Dynll1 (dynein light chain LC8-type 1): S88 LGQVAILLFKSG; PMID 15504720
- Ppp1r14a (protein phosphatase 1, regulatory inhibitor subunit 14A): T38 SGLQKRHARVTVKYDRRELQR; PMID 12359219
- Stat5a (signal transducer and activator of transcription 5A): S779 RPMDSLDARLSPPAGLFTSAR; PMID 12732616

Kinase or kinase group: PAK1 (p21 (RAC1) activated kinase 1)
